MNXR119532: reaction in the MetaNetX namespace

Reaction: NADH + (2R,3R,4S,5S)1,3,4,5-tetrahydroxy-6-oxohexan-2-aminium = 2-amino-2-deoxy-D-mannitol + NAD(+)
Mass and charge balanced.
Compounds:
- NADH (MNXM10; chebi:57945), C21H27N7O14P2, charge -2, SMILES NC(=O)C1=CN([C@@H]2O[C@H](COP(=O)([O-])OP(=O)([O-])OC[C@H]3O[C@@H](N4C=NC5=C4N=CN=C5N)[C@H](O)[C@@H]3O)[C@@H](O)[C@H]2O)C=CC1
- (2R,3R,4S,5S)1,3,4,5-tetrahydroxy-6-oxohexan-2-aminium (MNXM147631; metacycM:CPD-16887), C6H14NO5, charge 1, SMILES [NH3+][C@H](CO)[C@@H](O)[C@H](O)[C@H](O)C=O
- 2-amino-2-deoxy-D-mannitol (MNXM147718; chebi:192771), C6H15NO5, charge 0, SMILES N[C@H](CO)[C@@H](O)[C@H](O)[C@H](O)CO
- NAD(+) (MNXM8; chebi:57540), C21H26N7O14P2, charge -1, SMILES NC(=O)C1=CC=C[N+]([C@@H]2O[C@H](COP(=O)([O-])OP(=O)([O-])OC[C@H]3O[C@@H](N4C=NC5=C4N=CN=C5N)[C@H](O)[C@@H]3O)[C@@H](O)[C@H]2O)=C1
EC numbers: 1.1.1

The same reaction in each source database:
- MetaCyc RXN-15664: 2-amino-2-deoxy-D-mannitol + NAD+ => (2R,3R,4S,5S)1,3,4,5-tetrahydroxy-6-oxohexan-2-aminium + NADH + H+
- ModelSEED rxn47819: NAD + 2-amino-2-deoxy-D-mannitol = NADH + H+ + (2R,3R,4S,5S)1,3,4,5-tetrahydroxy-6-oxohexan-2-aminium
